# FAR1, fatty acyl CoA reductase 1 (Homo sapiens)

Lipid-related gene in the LIPID MAPS Proteome Database (LMP004290). Gene ID 84188. UniProt Q8WVX9.

Synonyms: MLSTD2; SDR10E1
Alternate names: fatty acyl-CoA reductase 1; putative fatty acyl reductase; male sterility domain containing 2; male sterility domain-containing protein 2; short chain dehydrogenase/reductase family 10E, member 1
Map Location: 11p15.2
EC Number: 1.2.1.n2
Catalytic Activity: Hexadecanal + CoA + NADP(+) = hexadecanoyl-CoA + NADPH.
Function: Catalyzes the reduction of saturated fatty acyl-CoA with chain length C16 or C18 to fatty alcohols.
Similarity: Belongs to the fatty acyl-CoA reductase family.
Subcellular Location: Peroxisome membrane ; Single-pass membrane protein .
Subunit: Interacts (via C-terminus) with PEX19, the interaction is required for targeting to peroxisomes.
KEGG pathways: Peroxisome
Reactome pathways: Peroxisomal lipid metabolism; Plasmalogen biosynthesis
GO function: fatty-acyl-CoA reductase (alcohol-forming) activity (IDA); long-chain-fatty-acyl-CoA reductase activity (IEA)
GO process: cellular lipid metabolic process (TAS); ether lipid biosynthetic process (IMP); glycerophospholipid biosynthetic process (IDA); long-chain fatty-acyl-CoA metabolic process (IDA); small molecule metabolic process (TAS); wax biosynthetic process (IEA)
GO component: integral component of membrane (IEA); peroxisomal matrix (TAS); peroxisomal membrane (IDA); peroxisome (IDA)
Domains: Fatty acyl-CoA reductase; Male sterility, NAD-binding; NAD(P)-binding domain